3,5,3',4',5'-pentahydroxy-stilbene
Mus musculus, Comparative Toxicogenomics Database, MeSH C473468

3,5,3',4',5'-pentahydroxy-stilbene binds to protein:
- Map2k1 (PMID 18767048)

Interactions in context:
- 3,5,3',4',5'-pentahydroxy-stilbene inhibits the reaction [Tetradecanoylphorbol Acetate results in increased activity of MAP2K1 protein] (PMID 18767048)
